probable DNA polymerase alpha chain (PA0669)

Organism: Pseudomonas aeruginosa PAO1
Location: Cytoplasmic
General function: DNA replication
Specific function: nucleic acid binding, 3'-5' exonuclease activity, DNA binding, DNA-directed DNA polymerase activity, catalytic activity

Gene Ontology:
Function: nucleic acid binding; 3'-5' exonuclease activity; DNA binding; DNA-directed DNA polymerase activity; catalytic activity
Process: DNA replication